MNXR171437: 3beta-hydroxysteroid-4beta-carboxylate 3-dehydrogenase (decarboxylating)

Reaction: NADH (MNXM10) + CO2 (MNXM13) + a 4alpha-methyl-3-oxosteroid (MNXM743103) = a 3beta-hydroxy-4alpha-methylsteroid-4beta-carboxylate (MNXM743102) + NAD(+) (MNXM8)
Not balanced or not checked.
Compounds:
- NADH (MNXM10; chebi:57945), C21H27N7O14P2, charge -2, SMILES NC(=O)C1=CN([C@@H]2O[C@H](COP(=O)([O-])OP(=O)([O-])OC[C@H]3O[C@@H](N4C=NC5=C4N=CN=C5N)[C@H](O)[C@@H]3O)[C@@H](O)[C@H]2O)C=CC1
- CO2 (MNXM13; chebi:16526), CO2, charge 0, SMILES O=C=O
- a 4alpha-methyl-3-oxosteroid (MNXM743103; chebi:143570), C20H31O*, charge 0, SMILES [*]C1CCC2C3CCC4[C@H](C)C(=O)CCC4(C)C3CCC12C
- a 3beta-hydroxy-4alpha-methylsteroid-4beta-carboxylate (MNXM743102; chebi:143569), C21H32O3*, charge -1, SMILES [*]C1CCC2C3CCC4C(C)(CC[C@H](O)[C@]4(C)C(=O)[O-])C3CCC12C
- NAD(+) (MNXM8; chebi:57540), C21H26N7O14P2, charge -1, SMILES NC(=O)C1=CC=C[N+]([C@@H]2O[C@H](COP(=O)([O-])OP(=O)([O-])OC[C@H]3O[C@@H](N4C=NC5=C4N=CN=C5N)[C@H](O)[C@@H]3O)[C@@H](O)[C@H]2O)=C1
EC numbers: 1.1.1.417 (3beta-hydroxysteroid-4beta-carboxylate 3-dehydrogenase (decarboxylating))

The same reaction in each source database:
- Rhea 60084: a 3beta-hydroxy-4alpha-methylsteroid-4beta-carboxylate + NAD(+) = a 4alpha-methyl-3-oxosteroid + CO2 + NADH
